Furfural degradation

ModelSEED model template for mycobacteria. Each reaction is followed by the functional roles that bring it into a model.

NADH + H+ + HMF <=> NAD + 2,5-Di(hydroxymethyl)furan (rxn21092; gapfilling)
H2O + O2 + HMF => H2O2 + H+ + 5-hydroxymethylfurfural-2-furoate (rxn23375; gapfilling)
O2 + 5-hydroxymethylfurfural-2-furoate => H2O2 + 5-formyl-2-furoate (rxn23376; gapfilling)
H2O + O2 + 5-formyl-2-furoate => H2O2 + H+ + 2,5-furan dicarboxylate (rxn23377; gapfilling)
H+ + 2,5-furan dicarboxylate => CO2 + 2-Furoate (rxn23378; gapfilling)
ATP + CoA + 2-Furoate <=> PPi + AMP + 2-Furoyl-CoA (rxn02140; conditional)
H2O + 2-oxoglutaryl-CoA => CoA + 2-Oxoglutarate + H+ (rxn23383; gapfilling)
NAD + furfuryl alcohol <=> NADH + H+ + Furfural (rxn23384; gapfilling)
H2O + O2 + Furfural => H2O2 + H+ + 2-Furoate (rxn23385; gapfilling)